Organism: Pseudomonas aeruginosa PAO1
Location: Cytoplasmic
General function: cofactor biosynthetic process, metabolic process, cobalamin biosynthetic process
Specific function: protein methyltransferase activity, methyltransferase activity

Reactions:
precorrin-6B + S-adenosyl-L-methionine + H+ => precorrin-7 + S-adenosyl-L-homocysteine + CO2

Gene Ontology:
Function: protein methyltransferase activity; methyltransferase activity
Process: cofactor biosynthetic process; metabolic process; cobalamin biosynthetic process

Protein: precorrin-6y-dependent methyltransferase CobL (cobL, PA2907); also called cbiT; cbiE